A drug

[Properties]
- Formula: C4H3FN2O2
- Exact mass: 130.0179
- Mol weight: 130.08

[Efficacy]
- Antineoplastic, Antimetabolite

[Diseases]
- Superficial basal cell carcinomas

[Targets]
- TYMS

[Pathways of the targets]
- Pyrimidine metabolism (hsa00240)
- One carbon pool by folate (hsa00670)

[Metabolism]
- Enzyme: DPYD

[Class]
- Antineoplastic
- DG02018  Antimetabolite
- DG01958  Nucleic acid derivative, antineoplastic
- DG01935  Fluoropyrimidine antineoplastic
- Metabolizing enzyme substrate
- DG02984  DPYD substrate

This drug is Fluorouracil (JP19/USP/INN).
KEGG drug D00584
Also called: 5-FU (TN); Adrucil (TN); Carac (TN); Fluoroplex (TN)

[Products]
- FLUOROURACIL (A-S Medication Solutions), FLUOROURACIL (Accord Healthcare), FLUOROURACIL (Accord Healthcare), FLUOROURACIL (Accord Healthcare), FLUOROURACIL (BluePoint Laboratories), FLUOROURACIL (BluePoint Laboratories), FLUOROURACIL (Fresenius Kabi USA), FLUOROURACIL (Fresenius Kabi USA), FLUOROURACIL (Fresenius Kabi USA), FLUOROURACIL (Fresenius Kabi USA), FLUOROURACIL (Fresenius Kabi USA), FLUOROURACIL (Fresenius Kabi USA), FLUOROURACIL (Gland Pharma Limited), FLUOROURACIL (Gland Pharma Limited), FLUOROURACIL (Ingenus Pharmaceuticals), FLUOROURACIL (Ingenus Pharmaceuticals), FLUOROURACIL (Mayne Pharma), FLUOROURACIL CREAM (Mylan Pharmaceuticals), FLUOROURACIL (Mylan Pharmaceuticals), FLUOROURACIL (NORTHSTAR RX LLC), FLUOROURACIL (Sagent Pharmaceuticals), FLUOROURACIL (Spear Dermatology Products), FLUOROURACIL (Taro Pharmaceuticals U.S.A.), FLUOROURACIL (Taro Pharmaceuticals U.S.A.), FLUOROURACIL (Xiromed LLC), FLUOROURACIL (Xiromed LLC)

[Classification]
- Anatomical Therapeutic Chemical (ATC) classification > L ANTINEOPLASTIC AND IMMUNOMODULATING AGENTS > L01 ANTINEOPLASTIC AGENTS > L01B ANTIMETABOLITES > L01BC Pyrimidine analogues > L01BC02 Fluorouracil
- USP drug classification > Antineoplastics > Antimetabolites > Fluorouracil
- USP drug classification > Dermatological Agents > Dermatological Agents, Other > Warts and Actinic Keratosis Agents > Fluorouracil
- Therapeutic category of drugs in Japan > 4  Agents affecting cellular function > 42  Antineoplastics > 422  Antimetabolites > 4223  Fluorouracils
- Drug groups > Antineoplastic > DG02018  Antimetabolite > DG01958  Nucleic acid derivative, antineoplastic > DG01935  Fluoropyrimidine antineoplastic > DG00687  Fluorouracil
- Drug groups > Metabolizing enzyme substrate > DG02984  DPYD substrate > DG00687  Fluorouracil
- Target-based classification of drugs > Enzymes > Transferases (EC2) > Methyltransferases > TYMS
- Drugs listed in the Japanese Pharmacopoeia > Chemicals
- Drug metabolizing enzymes and transporters [br08309.html] > Drug metabolizing enzymes
- Pharmacogenomic biomarkers [br08341.html] > Polymorphisms and mutations affecting drug response
- Prodrugs [br08324.html]

[Comment]
- Fluorouracil exerts its anticancer effects through inhibition of thymidylate synthase (TYMS) and misincorporation of its metabolites into RNA and DNA in place of uracil or thymine.
- Same as: C07649
- Therapeutic category: 4223
- ATC code: L01BC02
- Chemical structure group: DG00687
- Product (DG00687): D00584<JP/US>

[Cross-references]
- CAS: 51-21-8
- PubChem: 7847650
- ChEBI: 46345
- PDB-CCD: URF[PDBj]
- LigandBox: D00584
- J-GLOBAL: J4.489J
